B Cell
Rostock disease maps (immune cells, liver, lysosome). Organism: Homo sapiens.

Interactions:
1. 2xFCAMR:CD79A:CD79B [B cell] + atp [B cell] => 2xFCAMR {active}:CD79A {phosphorylated, active}:CD79B {phosphorylated, active} [B cell] + adp [B cell] (catalysed by LYN {phosphorylated, active} [B cell], antigen; PMID 12119152)
2. 2xFCAMR {active}:CD79A {phosphorylated, active}:CD79B {phosphorylated, active} [B cell] + BLK [B cell] + BTK [B cell] + LYN {phosphorylated, active} [B cell] + SYK [B cell] => 2xFCAMR {active}:CD79A {phosphorylated, active}:CD79B {phosphorylated, active}:BLK:BTK:LYN {phosphorylated, active}:SYK [B cell] (association; PMID 12119152)
3. 2xFCAMR {active}:CD79A {phosphorylated, active}:CD79B {phosphorylated, active}:BLK:BTK:LYN {phosphorylated, active}:SYK [B cell] + atp [B cell] => 2xFCAMR {active}:CD79A {phosphorylated, active}:CD79B {phosphorylated, active}:BLK:BTK:LYN {phosphorylated, active}:SYK {phosphorylated} [B cell] + adp [B cell] (catalysed by SYK {phosphorylated} [B cell], LYN {phosphorylated, active} [B cell]; PMID 12119152, 11293115)
4. BLNK [B cell] + atp [B cell] => BLNK {phosphorylated} [B cell] + adp [B cell] (catalysed by 2xFCAMR {active}:CD79A {phosphorylated, active}:CD79B {phosphorylated, active}:BLK:BTK:LYN {phosphorylated, active}:SYK {phosphorylated} [B cell]; PMID 12119152, 11293115)
5. BLNK {phosphorylated} [B cell] + BTK {phosphorylated, active} [B cell] + GRB2 [B cell] + SOS1 [B cell] + PLCG2 [B cell] => BLNK {phosphorylated}:BTK {phosphorylated, active}:PLCG2:GRB2:SOS1 [B cell] (association; PMID 12040177, 11293115)
6. BLNK {phosphorylated} [B cell] + VAV1 [B cell] => BLNK {phosphorylated}:VAV1 [B cell] (association; PMID 19833725)
7. BLNK {phosphorylated}:BTK {phosphorylated, active}:PLCG2:GRB2:SOS1 [B cell] + atp [B cell] => BLNK {phosphorylated}:PLCG2 {phosphorylated, active}:BTK {phosphorylated, active}:GRB2:SOS1 [B cell] + adp [B cell] (catalysed by BLNK {phosphorylated}:BTK {phosphorylated, active}:PLCG2:GRB2:SOS1 [B cell]; PMID 12040177, 11293115)
8. pip2 [B cell] => ip3 [B cell] + dag [B cell] (cleavage; catalysed by BLNK {phosphorylated}:PLCG2 {phosphorylated, active}:BTK {phosphorylated, active}:GRB2:SOS1 [B cell]; PMID 11293115, 28615414)
9. HRAS:GDP [B cell] + gtp [B cell] => HRAS {active}:GTP [B cell] + gdp [B cell] (catalysed by BLNK {phosphorylated}:PLCG2 {phosphorylated, active}:BTK {phosphorylated, active}:GRB2:SOS1 [B cell]; PMID 11293115)
10. PRKCA [B cell] + dag [B cell] => DAG:PRKCA {active} [B cell] (association; PMID 11293115, 28615414)
11. IKK [B cell] => IKK {phosphorylated, active} [B cell] (catalysed by DAG:PRKCA {active} [B cell]; PMID 11293115)
12. NFKBIA:NFKB1 [B cell] => NFKBIA {phosphorylated} [B cell] + NFKB1 [B cell] (dissociation; catalysed by IKK {phosphorylated, active} [B cell]; PMID 11293115)
13. NFKB1 [B cell] => NFKB1 [B cell nucleus] (transport; PMID 11293115)
14. BCR-responsive genes gene [B cell nucleus] => BCR-responsive mRNA [B cell nucleus] (transcription; stimulated by JUN {phosphorylated}:FOS [B cell nucleus], NFAT {active} [B cell nucleus], NFKB1 [B cell nucleus]; PMID 24803541, 11293115, 8452819)
15. BCR-responsive mRNA [B cell nucleus] stimulates b cell response [B cell] (PMID 24803541, 11293115, 8452819)
16. IP3R [B cell ER] => IP3R [B cell ER] (catalysed by ip3 [B cell]; PMID 28615414)
17. ca++ [B cell ER] => ca++ [B cell] (transport; requires IP3R [B cell ER]; PMID 28615414)
18. CRACR2A [B cell] => CRACR2A [B cell] (stimulated by ca++ [B cell]; PMID 32210952)
19. CALM [B cell] + ca++ [B cell] => calmodulin:ca++:ca++ (CALM {active}:Ca++) [B cell] (association; PMID 32210952)
20. ca++ => ca++ [B cell] (transport; requires CRACR2A [B cell]; PMID 32210952)
21. RCAN [B cell] => RCAN [B cell] (catalysed by calmodulin:ca++:ca++ (CALM {active}:Ca++) [B cell]; PMID 32210952)
22. NFAT {phosphorylated} [B cell] => NFAT {active} [B cell] + pi [B cell] (catalysed by RCAN [B cell]; PMID 32210952)
23. NFAT {active} [B cell] => NFAT {active} [B cell nucleus] (transport; PMID 32210952)
24. HRAS {active}:GTP [B cell] + RAF1 [B cell] => HRAS {active}:GTP:RAF1 [B cell] (association; PMID 11293115)
25. HRAS {active}:GTP:RAF1 [B cell] + MAP2K1 [B cell] => GTP:HRAS {active}:RAF1:MAP2K1 [B cell] (association; PMID 11293115)
26. GTP:HRAS {active}:RAF1:MAP2K1 [B cell] => MAP2K1 {phosphorylated, active} [B cell] + HRAS {active}:GTP:RAF1 [B cell] (dissociation; catalysed by GTP:HRAS {active}:RAF1:MAP2K1 [B cell]; PMID 11293115)
27. EPHB2 [B cell] + atp [B cell] => EPHB2 {phosphorylated, active} [B cell] + adp [B cell] (catalysed by MAP2K1 {phosphorylated, active} [B cell]; PMID 24803541)
28. EPHB2 {phosphorylated, active} [B cell] => EPHB2 {phosphorylated, active} [B cell nucleus] (transport; PMID 24803541)
29. JUN {phosphorylated} [B cell nucleus] + FOS [B cell nucleus] => JUN {phosphorylated}:FOS [B cell nucleus] (association; catalysed by MAPK14 [B cell nucleus], EPHB2 {phosphorylated, active} [B cell nucleus]; PMID 24803541, 8452819)
30. RAC1:GDP [B cell] + gtp [B cell] => RAC1:GTP [B cell] + gdp [B cell] (catalysed by BLNK {phosphorylated}:VAV1 [B cell]; PMID 19833725)
31. MEKK1 [B cell] => MEKK1 [B cell] (catalysed by RAC1:GTP [B cell]; PMID 17143273)
32. MEKK1 [B cell] => MAPK14 [B cell] (several steps; PMID 17143273)
33. MAPK8 [B cell] => MAPK8 {phosphorylated, active} [B cell] (catalysed by MEKK1 [B cell]; PMID 17143273)
34. MAPK14 [B cell] => MAPK14 [B cell nucleus] (transport)
35. MAPK8 {phosphorylated, active} [B cell] => MAPK8 {phosphorylated, active} [B cell nucleus] (transport; PMID 8452819)
36. JUN [B cell nucleus] + atp [B cell nucleus] => JUN {phosphorylated} [B cell nucleus] + adp [B cell nucleus] (catalysed by MAPK8 {phosphorylated, active} [B cell nucleus]; PMID 8452819)
37. 2xPTPRC [B cell] => PTPRC {active} [B cell] (PMID 11913948)
38. LYN [B cell] => LYN [B cell] + pi [B cell] (catalysed by PTPRC {active} [B cell]; PMID 11913948)
39. LYN [B cell] + atp [B cell] => LYN {phosphorylated, active} [B cell] + adp [B cell] (catalysed by LYN {phosphorylated, active} [B cell]; PMID 11913948)
40. BTK [B cell] + atp [B cell] => BTK {phosphorylated, active} [B cell] + adp [B cell] (catalysed by LYN {phosphorylated, active} [B cell]; PMID 11913948)
41. CD19 {phosphorylated} [B cell] + PI3K [B cell] + LYN {phosphorylated, active} [B cell] => CD19 {phosphorylated}:PI3K:LYN {phosphorylated, active} [B cell] (association; PMID 11913948)
42. CD22 [B cell] + atp [B cell] => CD22 {phosphorylated, active} [B cell] + adp [B cell] (catalysed by LYN {phosphorylated, active} [B cell]; PMID 11913948)
43. CD22 {phosphorylated, active} [B cell] + PTPN6 [B cell] => CD22 {phosphorylated, active}:PTPN6 [B cell] (association; PMID 11913948)
44. CD19 [B cell] => CD19 {phosphorylated} [B cell] (PMID 11913948)

Genes: FCAMR, CD79A, CD79B, BLK, BTK, LYN, SYK, BLNK, PLCG2, GRB2, SOS1, PRKCA, NFKBIA, RAC1, HRAS, RAF1, VAV1, JUN, CD19, CD22, PTPN6, FOS, MAP2K1, NFKB1, PTPRC, MAPK8, MAPK14, EPHB2, MAP3K1, CRACR2A

Small molecules and drugs: DAG, Ca++, GTP, GDP, atp, adp, pi, dag, pip2, ip3, ca++, gtp, gdp, antigen

Outcomes and processes: b cell response